MNXR183916: reaction in the MetaNetX namespace

Reaction: 2-Descarboxy-betanidin + a reduced two electron carrier + H2O = betalamic acid + leukoaminochrome + Acceptor
Not balanced or not checked.
Compounds:
- 2-Descarboxy-betanidin (MNXM14235; chebi:81320), C17H17N2O6, charge 1, SMILES O=C(O)C1=C/C(=C/C=[N+]2\CCC3=C2C=C(O)C(O)=C3)C[C@@H](C(=O)O)N1
- a reduced two electron carrier (MNXM36; metacycM:Donor-H2), H4*, charge 0, SMILES [H][*]([H])([H])[H]
- H2O (WATER; mnx:WATER), H2O, charge 0, SMILES [H]O[H]
- betalamic acid (MNXM732452; chebi:27483), C9H9NO5, charge 0, SMILES O=C/C=C1/C=C(C(=O)O)N[C@H](C(=O)O)C1
- leukoaminochrome (MNXM741777; chebi:74683), C8H9NO2, charge 0, SMILES OC1=CC2=C(C=C1O)NCC2
- Acceptor (MNXM8975; keggC:C00028)

The same reaction in each source database:
- ModelSEED rxn41209: H+ + Betalamic acid + 5,6-Indolinediol + Acceptor = H2O + 2-Descarboxy-betanidin + Donor-H2
